7-ethoxycoumarin
Apis mellifera, Comparative Toxicogenomics Database, MeSH C017299

Effects on cell and tissue processes:
- [acephate results in increased positive regulation of monooxygenase activity] which results in increased metabolism of 7-ethoxycoumarin, in Intestines (PMID 29563044)
